MNXR170235: reaction in the MetaNetX namespace

Reaction: AH2 (MNXM1105763) + 2-(prostaglandin G2)-sn-glycero-3-phosphoethanolamine (MNXM745411) = A (MNXM35) + 2-(prostaglandin H2)-sn-glycero-3-phosphoethanolamine (MNXM745412) + H2O (WATER)
Not balanced or not checked.

The same reaction in each source database:
- Rhea 54208: 2-(prostaglandin G2)-sn-glycero-3-phosphoethanolamine + AH2 = 2-(prostaglandin H2)-sn-glycero-3-phosphoethanolamine + A + H2O
